A drug

Properties
  Formula: C6370H9860N1692O2006S38
  Exact mass: 143371.0935
  Mol weight: 143459.12
  Type: Peptide Monoclonal antibody
  Sequence: (Heavy chain) QLLLQESGPG LVKPSETLSL TCTVSGGSLS SSFSYWVWIR QPPGKGLEWI GTIYYSGNTY YNPSLKSRLT ISVDTSKNHF SLKLSSVTAA DTAVYYCARR AGILTGYLDS WGQGTLVTVS SASTKGPSVF PLAPSSKSTS GGTAALGCLV KDYFPEPVTV SWNSGALTSG VHTFPAVLQS SGLYSLSSVV TVPSSSLGTQ TYICNVNHKP SNTKVDKRVE PKSCDKTHTC PPCPAPEAAG GPSVFLFPPK PKDTLMISRT PEVTCVVVDV SHEDPEVKFN WYVDGVEVHN AKTKPREEQY NSTYRVVSVL TVLHQDWLNG KEYKCKVSNK ALPAPIEKTI SKAKGQPREP QVYTLPPSRE EMTKNQVSLT CLVKGFYPSD IAVEWESNGQ PENNYKTTPP VLDSDGSFFL YSKLTVDKSR WQQGNVFSCS VMHEALHNHY TQKSLSLSPG (Light chain) SYVLTQSPSV SVAPGQTARI TCGGNNIGSK SVHWYQQKPG QAPVLVVYDD SDRPSGIPER FSASNSGNTA TLTISRVEAG DEADYYCQVW DSSSDHVVFG GGTKLTVLGQ PKAAPSVTLF PPSSEELQAN KATLVCLISD FYPGAVTVAW KADSSPVKAG VETTTPSKQS NNKYAASSYL SLTPEQWKSH RSYSCQVTHE GSTVEKTVAP TECS (Disulfide bridge: H22-H97, H148-H204, H244-L213, H230-H'230, H233-H'233, H265-H325, H371-H429, H'22-H'97, H'148-H'204, H'224-L'213, H'265-H'325, H'371-H'429, L22-L87, L136-L195, L'22-L'87, L'136-L'195)

Efficacy
  Autoimmune disease treatment

Targets
  FCGRT

Name of this drug: Batoclimab (USAN/INN)
KEGG drug D11983
Also called: Batoclimab (genetical recombination) (JAN)

Classification
  Target-based classification of drugs > Not elsewhere classified > Organismal systems > Immune system > FCGRT

Comment
  Treatment of autoimmune diseases (eg. Myasthenia gravis, pemphigus, immune thrombocytopenia purpura, neuomyelitis optica)

Cross-references
  CAS: 2187430-05-1
  PubChem: 497620396
